tRNA splicing endonuclease

Organism: Homo sapiens

Subunits
Polyribonucleotide 5'-hydroxyl-kinase Clp1 (CLP1, UniProt Q92989), EC 2.7.1.78. Polynucleotide kinase that can phosphorylate the 5'-hydroxyl groups of double-stranded RNA (dsRNA), single-stranded RNA (ssRNA), double-stranded DNA (dsDNA) and double-stranded DNA:RNA hybrids. dsRNA is phosphorylated more efficiently than dsDNA, and the RNA component of a DNA:RNA hybrid is phosphorylated more efficiently than the DNA component. Plays a key role in both tRNA splicing and mRNA 3'-end formation. Component of the tRNA splicing endonuclease complex: phosphorylates the 5'-terminus of the tRNA 3'-exon during tRNA splicing; this phosphorylation event is a prerequisite for the subsequent ligation of the two exon halves and the production of a mature tRNA (PubMed:24766809, PubMed:24766810). Its role in tRNA splicing and maturation is required for cerebellar development (PubMed:24766809, PubMed:24766810). Component of the pre-mRNA cleavage complex II (CF-II), which seems to be required for mRNA 3'-end formation. Also phosphorylates the 5'-terminus of exogenously introduced short interfering RNAs (siRNAs), which is a necessary prerequisite for their incorporation into the RNA-induced silencing complex (RISC). However, endogenous siRNAs and microRNAs (miRNAs) that are produced by the cleavage of dsRNA precursors by DICER1 already contain a 5'-phosphate group, so this protein may be dispensible for normal RNA-mediated gene silencing.
tRNA-splicing endonuclease subunit Sen15 (TSEN15, UniProt Q8WW01). Non-catalytic subunit of the tRNA-splicing endonuclease complex, a complex responsible for identification and cleavage of the splice sites in pre-tRNA. It cleaves pre-tRNA at the 5' and 3' splice sites to release the intron. The products are an intron and two tRNA half-molecules bearing 2',3' cyclic phosphate and 5'-OH termini. There are no conserved sequences at the splice sites, but the intron is invariably located at the same site in the gene, placing the splice sites an invariant distance from the constant structural features of the tRNA body. The tRNA splicing endonuclease is also involved in mRNA processing via its association with pre-mRNA 3'-end processing factors, establishing a link between pre-tRNA splicing and pre-mRNA 3'-end formation, suggesting that the endonuclease subunits function in multiple RNA-processing events.
tRNA-splicing endonuclease subunit Sen2 (TSEN2, UniProt Q8NCE0), EC 4.6.1.16. Constitutes one of the two catalytic subunit of the tRNA-splicing endonuclease complex, a complex responsible for identification and cleavage of the splice sites in pre-tRNA. It cleaves pre-tRNA at the 5'- and 3'-splice sites to release the intron. The products are an intron and two tRNA half-molecules bearing 2',3'-cyclic phosphate and 5'-OH termini. There are no conserved sequences at the splice sites, but the intron is invariably located at the same site in the gene, placing the splice sites an invariant distance from the constant structural features of the tRNA body. Isoform 1 probably carries the active site for 5'-splice site cleavage. The tRNA splicing endonuclease is also involved in mRNA processing via its association with pre-mRNA 3'-end processing factors, establishing a link between pre-tRNA splicing and pre-mRNA 3'-end formation, suggesting that the endonuclease subunits function in multiple RNA-processing events. Isoform 2 is responsible for processing a yet unknown RNA substrate. The complex containing isoform 2 is not able to cleave pre-tRNAs properly, although it retains endonucleolytic activity.
tRNA-splicing endonuclease subunit Sen34 (TSEN34, UniProt Q9BSV6), EC 4.6.1.16. Constitutes one of the two catalytic subunit of the tRNA-splicing endonuclease complex, a complex responsible for identification and cleavage of the splice sites in pre-tRNA. It cleaves pre-tRNA at the 5'- and 3'-splice sites to release the intron. The products are an intron and two tRNA half-molecules bearing 2',3'-cyclic phosphate and 5'-OH termini. There are no conserved sequences at the splice sites, but the intron is invariably located at the same site in the gene, placing the splice sites an invariant distance from the constant structural features of the tRNA body. It probably carries the active site for 3'-splice site cleavage. The tRNA splicing endonuclease is also involved in mRNA processing via its association with pre-mRNA 3'-end processing factors, establishing a link between pre-tRNA splicing and pre-mRNA 3'-end formation, suggesting that the endonuclease subunits function in multiple RNA-processing events.
tRNA-splicing endonuclease subunit Sen54 (TSEN54, UniProt Q7Z6J9). Non-catalytic subunit of the tRNA-splicing endonuclease complex, a complex responsible for identification and cleavage of the splice sites in pre-tRNA. It cleaves pre-tRNA at the 5' and 3' splice sites to release the intron. The products are an intron and two tRNA half-molecules bearing 2',3' cyclic phosphate and 5'-OH termini. There are no conserved sequences at the splice sites, but the intron is invariably located at the same site in the gene, placing the splice sites an invariant distance from the constant structural features of the tRNA body. The tRNA splicing endonuclease is also involved in mRNA processing via its association with pre-mRNA 3'-end processing factors, establishing a link between pre-tRNA splicing and pre-mRNA 3'-end formation, suggesting that the endonuclease subunits function in multiple RNA-processing events.